Enzyme: RAF1 (Raf-1 proto-oncogene, serine/threonine kinase)
Species: Homo sapiens
Database: iPTMnet

Substrates (phosphorylation sites) (8):
- ADCY6 (adenylate cyclase 6): S732 (neXtProt); S734 (neXtProt); S738 (neXtProt); S742 (neXtProt); PMID 11327830
- BAD (BCL2 associated agonist of cell death): S118 (neXtProt); S75 (neXtProt); S99 (neXtProt); S118 (SIGNOR); S75 (SIGNOR); PMID 19667065, 17535812, 15849194
- MAP2K1 (mitogen-activated protein kinase kinase 1): S218 (HPRD); S222 (HPRD); T286 (HPRD); T292 (HPRD); T386 (HPRD); S218 (neXtProt); S222 (neXtProt); S218 (SIGNOR); S222 (SIGNOR); S218 (UniProt); S222 (UniProt); PMID 10409742, 7731720, 8157000, 8394352, 8621729, 11684694, 18691976, 8131746, 10359597, 20956560
- MAP2K2 (mitogen-activated protein kinase kinase 2): S222 (SIGNOR); S226 (SIGNOR); PMID 8157000
- MAPK1 (mitogen-activated protein kinase 1): S29 (HPRD); PMID 15664191
- PPP1R12A (protein phosphatase 1 regulatory subunit 12A): T696 (neXtProt); T696 (UniProt); PMID 11719507
- RAF1 (Raf-1 proto-oncogene, serine/threonine kinase): S621 (HPRD); T268 (HPRD); T268 (UniProt); PMID 11971957, 19007248, 19651622, 20068231, 20166139, 9091312, 9710607, 8349614
- TNNT2 (troponin T2, cardiac type): T213 (neXtProt); PMID 19381846
